Level of organisation: Cellular
Cell type: steroid hormone secreting cell
Organ: reproductive organ
Component: process estrogen secretion (GO:0035937), object Estrogen (FMA:83376), action increased
Upstream events: Increased, Steroidogenic acute regulatory protein (StAR)
Downstream events: Increased, circulating estrogen levels
Taxa (evidence): human (high), rat (high), mice (high)
Life stages: Adult, reproductively mature (high)
Sex: Female (high), Male (moderate)

Name: Increased, estrogens
Key event 1973, AOP-Wiki

Part of:
- Hypothalamus estrogen receptors activity suppression leading to ovarian cancer via ovarian epithelial cell hyperplasia (AOP 440, as key event)

How it works:
Biological state: The most predominant form of estrogens is 17β-estradiol (E2) which is sex hormone. In women having premenopausal it is mainly produced in the ovaries. For postmenopausal women, it E2 primarily is sythesized from testosterone by aromatase enzyme in extragonadal tissues(Simpson, 2003). Estradiol stimulates both cell growth and cholesterogenesis in the MCF-7 line (breast cancer cell line) (Cypriani et al., 1988). Cholesterol increases neuronal estradiol release into the medium through synapse formation(Fester et al., 2009).
Biological compartments: Estrogen is considered as the risk of developing cholesterol gallstones by enhancing the hepatic secretion of biliary cholesterol leading to an increase in cholesterol(Wang et al., 2009).
General role in biology: When estrogen levels decline, levels of low-density lipoprotein, the harmful kind of cholesterol increases, and levels of high-density lipoprotein, the positive kind of cholesterol decrease, due to which fat build up in the body and cholesterol in the arteries that causes heart attack and stroke(Fåhraeus, 1988; Wahl et al., 1983). Granulosa cells are the primary cell which provides the support and microenvironment required for the developing oocyte in the ovary(Sen and Hammes, 2010; Sterneck et al., 1997).

How it is measured or detected:
Radioimmunoassay (RIA) and analytical method based on mass spectroscopic are used for estrogen measurement present in serum (Smy and Straseski, 2018; Giese, 2003).

Taxonomic applicability:
It is applicable in reproduction system, cell growth and cell function

References:
Adashi, E., & Hsueh, A. (1982). Estrogens augment the stimulation of ovarian aromatase activity by follicle-stimulating hormone in cultured rat granulosa cells. Journal of Biological Chemistry, 257(11), 6077-6083.
Cypriani, B., Tabacik, C., & Descomps, B. (1988). Effect of estradiol and antiestrogens on cholesterol biosynthesis in hormone-dependent and-independent breast cancer cell lines. Biochimica et Biophysica Acta (BBA)-Bioenergetics, 972(2), 167-178.
Darabi, M., Rabbani, M., Ani, M., Zarean, E., Panjehpour, M., & Movahedian, A. (2011). Increased leukocyte ABCA1 gene expression in post-menopausal women on hormone replacement therapy. Gynecological Endocrinology, 27(9), 701-705.
Fåhraeus, L. (1988). The effects of estradiol on blood lipids and lipoproteins in postmenopausal women. Obstetrics and gynecology, 72(5 Suppl), 18S-22S.
Fester, L., Zhou, L., Bütow, A., Huber, C., Von Lossow, R., Prange‐Kiel, J., et al. (2009). Cholesterol‐promoted synaptogenesis requires the conversion of cholesterol to estradiol in the hippocampus. Hippocampus, 19(8), 692-705.
Giese, R. W. (2003). Measurement of endogenous estrogens: analytical challenges and recent advances. Journal of Chromatography A, 1000(1), 401-412. doi:https://doi.org/10.1016/S0021-9673(03)00306-6.
Mao, Z., Li, J., & Zhang, W. (2018). Hormonal regulation of cholesterol homeostasis. Cholesterol-Good, Bad and the Heart.
Park, Y., Maizels, E. T., Feiger, Z. J., Alam, H., Peters, C. A., Woodruff, T. K., et al. (2005). Induction of cyclin D2 in rat granulosa cells requires FSH-dependent relief from FOXO1 repression coupled with positive signals from Smad. Journal of Biological Chemistry, 280(10), 9135-9148.
Sen, A., & Hammes, S. R. (2010). Granulosa cell-specific androgen receptors are critical regulators of ovarian development and function. Molecular endocrinology, 24(7), 1393-1403.
Simpson, E. R. (2003). Sources of estrogen and their importance. The Journal of steroid biochemistry and molecular biology, 86(3-5), 225-230.
Smy, L., & Straseski, J. A. (2018). Measuring estrogens in women, men, and children: Recent advances 2012-2017. Clin Biochem, 62, 11-23.
Sterneck, E., Tessarollo, L., & Johnson, P. F. (1997). An essential role for C/EBPβ in female reproduction. Genes & development, 11(17), 2153-2162.
Wahl, P., Walden, C., Knopp, R., Hoover, J., Wallace, R., Heiss, G., et al. (1983). Effect of estrogen/progestin potency on lipid/lipoprotein cholesterol. New England Journal of Medicine, 308(15), 862-867.
Wang, H. H., Liu, M., Clegg, D. J., Portincasa, P., & Wang, D. Q.-H. (2009). New insights into the molecular mechanisms underlying effects of estrogen on cholesterol gallstone formation. Biochimica et Biophysica Acta (BBA)-Molecular and Cell Biology of Lipids, 1791(11), 1037-1047.